diminazene aceturate
Homo sapiens, Comparative Toxicogenomics Database, MeSH C003915

Diminazene aceturate results in decreased expression of mRNA:
- AURKA, CCNA2, CDC25A, FOXM1, FURIN, MCM3, MKI67, MYC, PCNA, PLK1, PLK4 (PMID 37681557)

Diminazene aceturate results in decreased expression of protein:
- ACTA2, COL1A1, CYBB, IL6, CCL2, NCF1, NOX1, TNF (PMID 29977014)

Diminazene aceturate results in decreased phosphorylation of protein:
- SMAD2, SMAD3 (PMID 29977014)

Diminazene aceturate results in increased expression of mRNA:
- ACE2 (PMID 26862037)

Diminazene aceturate results in increased expression of protein:
- ACE2 (PMID 26862037)

Diminazene aceturate results in increased expression of protein alternative form:
- AGT (PMID 26862037)

Diminazene aceturate results in increased activity of protein:
- CASP3 (PMID 37681557)

Diminazene aceturate results in decreased transport of protein:
- NCF2 (PMID 29977014)

Diminazene aceturate results in decreased secretion of protein:
- TNF (PMID 29977014)

Interactions in context:
- ACE2 protein affects the reaction [diminazene aceturate inhibits the reaction [Lipopolysaccharides results in increased expression of AGT protein]] (PMID 26862037)
- ACE2 protein affects the reaction [diminazene aceturate inhibits the reaction [Lipopolysaccharides results in increased expression of AGTR1 mRNA]] (PMID 26862037)
- ACE2 protein affects the reaction [diminazene aceturate inhibits the reaction [Lipopolysaccharides results in increased expression of CCL2 mRNA]] (PMID 26862037)
- ACE2 protein affects the reaction [diminazene aceturate inhibits the reaction [Lipopolysaccharides results in increased expression of CCL2 protein]] (PMID 26862037)
- ACE2 protein affects the reaction [diminazene aceturate inhibits the reaction [Lipopolysaccharides results in increased expression of CXCL8 mRNA]] (PMID 26862037)
- ACE2 protein affects the reaction [diminazene aceturate inhibits the reaction [Lipopolysaccharides results in increased expression of CXCL8 protein]] (PMID 26862037)
- ACE2 protein affects the reaction [diminazene aceturate inhibits the reaction [Lipopolysaccharides results in increased expression of IL6 mRNA]] (PMID 26862037)
- ACE2 protein affects the reaction [diminazene aceturate inhibits the reaction [Lipopolysaccharides results in increased expression of IL6 protein]] (PMID 26862037)
- ACE2 protein affects the reaction [diminazene aceturate inhibits the reaction [Lipopolysaccharides results in increased phosphorylation of MAPK1 protein]] (PMID 26862037)
- ACE2 protein affects the reaction [diminazene aceturate inhibits the reaction [Lipopolysaccharides results in increased phosphorylation of MAPK3 protein]] (PMID 26862037)
- ACE2 protein affects the reaction [diminazene aceturate inhibits the reaction [Lipopolysaccharides results in increased phosphorylation of NFKBIA protein]] (PMID 26862037)
- ACE2 protein affects the reaction [diminazene aceturate promotes the reaction [Lipopolysaccharides results in increased expression of AGT protein alternative form]] (PMID 26862037)
- [Lipopolysaccharides co-treated with diminazene aceturate] results in increased expression of ACE2 mRNA (PMID 26862037)
- [Lipopolysaccharides co-treated with diminazene aceturate] results in increased expression of ACE2 protein (PMID 26862037)
- 7-Ala-angiotensin (1-7) inhibits the reaction [diminazene aceturate inhibits the reaction [Lipopolysaccharides results in increased expression of AGT protein]] (PMID 26862037)
- 7-Ala-angiotensin (1-7) inhibits the reaction [diminazene aceturate promotes the reaction [Lipopolysaccharides results in increased expression of AGT protein alternative form]] (PMID 26862037)
- diminazene aceturate inhibits the reaction [Lipopolysaccharides results in increased expression of AGT protein] (PMID 26862037)
- diminazene aceturate promotes the reaction [Lipopolysaccharides results in increased expression of AGT protein alternative form] (PMID 26862037)
- diminazene aceturate inhibits the reaction [Lipopolysaccharides results in increased expression of AGTR1 mRNA] (PMID 26862037)
- 7-Ala-angiotensin (1-7) inhibits the reaction [diminazene aceturate inhibits the reaction [Lipopolysaccharides results in increased expression of CCL2 mRNA]] (PMID 26862037)
- 7-Ala-angiotensin (1-7) inhibits the reaction [diminazene aceturate inhibits the reaction [Lipopolysaccharides results in increased expression of CCL2 protein]] (PMID 26862037)
- diminazene aceturate inhibits the reaction [Lipopolysaccharides results in increased expression of CCL2 mRNA] (PMID 26862037)
- diminazene aceturate inhibits the reaction [Lipopolysaccharides results in increased expression of CCL2 protein] (PMID 26862037)
- 7-Ala-angiotensin (1-7) inhibits the reaction [diminazene aceturate inhibits the reaction [Lipopolysaccharides results in increased expression of CXCL8 mRNA]] (PMID 26862037)
- 7-Ala-angiotensin (1-7) inhibits the reaction [diminazene aceturate inhibits the reaction [Lipopolysaccharides results in increased expression of CXCL8 protein]] (PMID 26862037)
- diminazene aceturate inhibits the reaction [Lipopolysaccharides results in increased expression of CXCL8 mRNA] (PMID 26862037)
- diminazene aceturate inhibits the reaction [Lipopolysaccharides results in increased expression of CXCL8 protein] (PMID 26862037)
- 7-Ala-angiotensin (1-7) inhibits the reaction [diminazene aceturate inhibits the reaction [Lipopolysaccharides results in increased expression of IL6 mRNA]] (PMID 26862037)
- 7-Ala-angiotensin (1-7) inhibits the reaction [diminazene aceturate inhibits the reaction [Lipopolysaccharides results in increased expression of IL6 protein]] (PMID 26862037)
- diminazene aceturate inhibits the reaction [Lipopolysaccharides results in increased expression of IL6 mRNA] (PMID 26862037)
- diminazene aceturate inhibits the reaction [Lipopolysaccharides results in increased expression of IL6 protein] (PMID 26862037)
- 7-Ala-angiotensin (1-7) inhibits the reaction [diminazene aceturate inhibits the reaction [Lipopolysaccharides results in increased phosphorylation of MAPK1 protein]] (PMID 26862037)
- diminazene aceturate inhibits the reaction [Lipopolysaccharides results in increased phosphorylation of MAPK1 protein] (PMID 26862037)
- 7-Ala-angiotensin (1-7) inhibits the reaction [diminazene aceturate inhibits the reaction [Lipopolysaccharides results in increased phosphorylation of MAPK3 protein]] (PMID 26862037)
- diminazene aceturate inhibits the reaction [Lipopolysaccharides results in increased phosphorylation of MAPK3 protein] (PMID 26862037)
- 7-Ala-angiotensin (1-7) inhibits the reaction [diminazene aceturate inhibits the reaction [Lipopolysaccharides results in increased phosphorylation of NFKBIA protein]] (PMID 26862037)
- diminazene aceturate inhibits the reaction [Lipopolysaccharides results in increased phosphorylation of NFKBIA protein] (PMID 26862037)

Effects on cell and tissue processes:
- diminazene aceturate results in increased cell death, in HeLa Cells (PMID 37681557)
- diminazene aceturate results in decreased cellular metabolic process, in HeLa Cells (PMID 37681557)
- diminazene aceturate affects regulation of mitochondrial membrane potential, in HeLa Cells, Mitochondria (PMID 37681557)
